2,5-diketo-3-deoxygluconate (cpd16121) in ModelSEED biochemistry

Formed in:
- 5-keto-4-deoxyuronate <=> 2,5-diketo-3-deoxygluconate (rxn11039, EC 5.3.1.17)
Consumed in:
- NADH + 2,5-diketo-3-deoxygluconate <=> NAD + 2-keto-3-deoxygluconate (rxn11029)